Pathway figure: DSB repair pathways in mammalian cells
Paper: Harnessing DNA Double-Strand Break Repair for Cancer Treatment. Anika Trenner, et al. Front Oncol. 2019;9:1388. PMC6921965, F1
Possible Homo sapiens genes, matched automatically to the figure's text: BRCA1, EXO1, POLE, FEN1, RAD51, RAD52

Caption: DSB repair pathways in mammalian cells. Two-ended DSBs are preferably repaired by two major competing pathways: classical non-homologous end joining (c-NHEJ) and homologous recombination (HR). In addition, DSBs can be subjected to alternative end joining [a-EJ, also referred to as DNA polymerase theta-mediated end joining (TMEJ)] or single-strand annealing (SSA). BRCA1 and 53BP1 are placed at the center of DSB repair pathway choice. Whereas, chromatin recruitment of 53BP1 drives c-NHEJ, BRCA1 antagonizes 53BP1 to channel DSB repair into HR. (i) C-NHEJ begins with Ku70-Ku80 (Ku) binding to DSB ends, followed by the recruitment of DNA-dependent protein kinase catalytic subunit (DNA-PKcs), forming the DNA-PK holoenzyme implicated in DNA synapsis. If necessary, DNA-PK coordinates limited processing of incompatible or chemically modified DNA ends by nucleases (e.g., Artemis) and other enzymes. The DNA ligase IV (LigIV)-XRCC4-XLF-PAXX complex executes the final ligation step. DNA end resection interferes with the default engagement of c-NHEJ by removing Ku from DNA ends, which is a critical step for initiating HR (ii). First, the MRE11-RAD50-NBS1 (MRN) complex senses the DSB and with the help of BRCA1 and CtIP promotes limited resection of the 5′ strand. Next, more extensive 5′-3′ resection by exonuclease 1 (EXO1), or by the Bloom's syndrome (BLM) helicase together with the DNA2 nuclease, generates long 3′ ssDNA overhangs that become rapidly coated with the RPA heterotrimer. The BRCA1-PALB2-BRCA2 complex disassembles RAD51 heptamers and loads monomeric RAD51 onto ssDNA, promoting RAD51 filament assembly. Template-dependent strand extension is followed by “synthesis-dependent strand annealing” (SDSA), resulting in a non-crossover gene conversion. Alternatively, capture of the second ssDNA by the D-loop forms a double Holliday junction intermediate, which can be resolved either as a non-crossover or as a crossover. (iii) SSA requires at least 20–25 base pairs (bp) of DNA sequence homology, which are typically found between repetitive elements (indicated as green boxes) in the genome. Subsequently, RAD52 promotes annealing of complementary ssDNA and leftover non-homologous flaps of the 3′ overhangs are cleaved by XPF-ERCC1. The factors that promote gap filling and ligation during SSA remain largely elusive. (iv) In contrast to SSA, a-EJ (or TMEJ) utilizes short microhomologies (MHs) of 2–20 bp (indicated as red boxes) to join the two DNA strands. PARP1 has been implicated in promoting DNA end synapsis and recruiting the specialized DNA polymerase θ (Polθ) to DSBs. Polθ stabilizes MH-mediated joints between the two DNA ends serving as primers for fill-in synthesis. 3′ flaps extending from the joints are removed by XPF/ERCC1. Flap endonuclease 1 (FEN1) has recently been implicated in the removal of 5′ flaps generated by Polθ-mediated strand displacement, while the DNA Ligase III (LigIII)-XRCC1 complex is essential for the final ligation step. Inset, bottom left: DSB repair pathway-specific inhibitors. Inhibition of c-NHEJ has so far been mainly achieved by targeting DNA-PK using different small molecule inhibitors. Strategies to inhibit a-EJ and SSA focus on targeting their respective DNA annealing factors Polθ and RAD52, while the primary target to disrupt HR is RAD51 (see text for more details).
